Organism: Homo sapiens

Regulation collected from pathway and interaction resources:
BRCA1 (Breast cancer type 1 susceptibility protein) induces transcription of [this gene product] [TransmiR; PMID 25912308]

Target: hsa-miR-593-3p
Identifier: MIMAT0004802